cathepsin G
KEGG ortholog K01319
Symbol: CTSG
EC: 3.4.21.20

[Pathways]
- Neuroactive ligand-receptor interaction (map04080)
- Lysosome (map04142)
- Phagosome (map04145)
- Neutrophil extracellular trap formation (map04613)
- Renin-angiotensin system (map04614)
- Amoebiasis (map05146)
- Systemic lupus erythematosus (map05322)

[Functional classification]
- KEGG Orthology (KO) > Brite Hierarchies > Protein families: metabolism > Peptidases and inhibitors
- KEGG Orthology (KO) > Brite Hierarchies > Protein families: signaling and cellular processes > Glycosaminoglycan binding proteins
- Enzymes > 3. Hydrolases > 3.4  Acting on peptide bonds (peptidases) > 3.4.21  Serine endopeptidases > 3.4.21.20  cathepsin G
- Peptidases and inhibitors > Serine peptidases > Family S1: chymotrypsin family
- Glycosaminoglycan binding proteins > Heparan sulfate / Heparin > Others

[Genes in model organisms]
- Homo sapiens (human): CTSG
- Mus musculus (house mouse): Ctsg
- Rattus norvegicus (rat): Ctsg

[References]
- Aveskogh M et al. Characterization of cDNA clones encoding mouse proteinase 3 (myeloblastine) and cathepsin G. Immunogenetics 46:181-91 (1997) PMID:9211743
